KDM1A: pathway-derived functional interactions
Reactome functional interaction network. Organism: Homo sapiens.

- KDM1A inhibits (-) and is acted on by [activation, inhibition, shared input] NOTCH1.
- KDM1A is acted on by [activation, same complex] RBPJ.
- KDM1A is acted on by [expression control] SP2, TCF7L2.
- KDM1A is functionally linked, without direction, to [same complex, same reaction, shared input] AR, RCOR1.
- KDM1A is functionally linked, without direction, to [same complex, same reaction] HDAC1, HDAC2, HMG20B, PHF21A, REST.
- KDM1A is functionally linked, without direction, to [same complex, shared input] ESR1, GPS2, H2AC6, H3-3A, H3C1, H3C15, H4C1, NR1H2, NR1H3, PKN1, RXRA, RXRB.
- KDM1A is functionally linked, without direction, to [same complex] CTBP1, RBBP8, SPEN.
- KDM1A is functionally linked, without direction, to [same reaction] ARID4A, ARID4B, BRMS1, CHD3, CHD4, MBD3, MTA1, MTA2, MTA3, RBBP4, RBBP7, SAP18, SAP30, SAP30L, SUDS3.